ADP-alpha-D-glucose + H2O = alpha-D-glucose 1-phosphate + AMP + 2 H(+)
Rhea reaction RHEA:86575

Left side:
- ADP-alpha-D-glucose [ADP α-D-glucoside(2−)]: CHEBI:57498; formula C16H23N5O15P2, charge -2; SMILES Nc1ncnc2c1ncn2[C@@H]1O[C@H](COP(=O)([O-])OP(=O)([O-])O[C@H]2O[C@H](CO)[C@@H](O)[C@H](O)[C@H]2O)[C@@H](O)[C@H]1O
- H2O [water]: CHEBI:15377; formula H2O, charge 0; SMILES O
Right side:
- alpha-D-glucose 1-phosphate [α-D-glucose 1-phosphate(2−)]: CHEBI:58601; formula C6H11O9P, charge -2; SMILES O=P([O-])([O-])O[C@H]1O[C@H](CO)[C@@H](O)[C@H](O)[C@H]1O
- AMP [adenosine 5'-monophosphate(2−)]: CHEBI:456215; formula C10H12N5O7P, charge -2; SMILES Nc1ncnc2c1ncn2[C@@H]1O[C@H](COP(=O)([O-])[O-])[C@@H](O)[C@H]1O
- 2 x H(+) [hydron]: CHEBI:15378; formula H, charge 1; SMILES [H+]
Reaction SMILES (left to right): NC1=NC=NC2=C1N=CN2[C@@H]1O[C@H](COP(=O)([O-])OP(=O)([O-])O[C@H]2O[C@H](CO)[C@@H](O)[C@H](O)[C@H]2O)[C@@H](O)[C@H]1O.[H]O[H]>>O=P([O-])([O-])O[C@H]1O[C@H](CO)[C@@H](O)[C@H](O)[C@H]1O.NC1=NC=NC2=C1N=CN2[C@@H]1O[C@H](COP(=O)([O-])[O-])[C@@H](O)[C@H]1O.[H+].[H+]
Status: approved, chemically balanced.
Cross-references: EcoCyc RXN-10770; MetaCyc RXN-10770; KEGG R00951

Enzymes curated in Swiss-Prot (4 proteins, 4 organisms):
- Homo sapiens (Human): NUDT14, Uridine diphosphate glucose pyrophosphatase NUDT14 (O95848; physiological direction left-to-right; experimental; PMID:12429023)
- Bos taurus (Bovine): NUDT14, Uridine diphosphate glucose pyrophosphatase NUDT14 (Q05B60; physiological direction left-to-right; by similarity)
- Mus musculus (Mouse): Nudt14, Uridine diphosphate glucose pyrophosphatase NUDT14 (Q9D142; physiological direction left-to-right; by similarity)
- Sus scrofa (Pig): NUDT14, Uridine diphosphate glucose pyrophosphatase NUDT14 (Q865Y9; physiological direction left-to-right; by similarity)

Literature: PMID:12429023
